# SPARCL1
Organism: Homo sapiens
Identifier: Q14515
Protein name: SPARC-like protein 1

Regulation collected from pathway and interaction resources:
1. Signalling regulators without a cited paper, each activates SPARCL1: IL4 [Wang]
2. AR (Androgen receptor) regulates transcription of SPARCL1 [HTRIdb; PMID 20610535]
3. hsa-miR-1290 targets the mRNA of SPARCL1 [miRTarBase; PMID 35549806]
4. Binding partners, no direction known: PRNP [HPRD, SPIKE; PMID 15146195, 16713569]; PRNP [HPRD, SPIKE; PMID 15146195, 16713569]; SKIL [HPRD, SPIKE; PMID 15231748]

Intercellular roles and location: ecm, extracellular, intracellular, ligand regulator, secreted